EC 2.6.1.7: kynurenine-oxoglutarate transaminase (BRENDA) (part 4 of 5)
Reaction: L-kynurenine + 2-oxoglutarate = 4-(2-aminophenyl)-2,4-dioxobutanoate + L-glutamate

Wong, J.; Ray, W.J.; Kornilova, A.Y. Development of a microplate fluorescence assay for kynurenine aminotransferase (2011), Anal. Biochem., 409, 183-188.
Organisms: Homo sapiens
Substrates and products: L-kynurenine + pyruvate => 4-(2-aminophenyl)-2,4-dioxobutanoic acid + L-alanine
Cofactors: pyridoxal 5'-phosphate
Cloning: His-tagged protein expressed in Sf21 cells, hydrophobic interaction chromatography, gel filtration
Purification: immobilized metal ion affinity chromatography (Ni2+)
Names used: kynurenine aminotransferase I

Akladios, F.N.; Nadvi, N.A.; Park, J.; Hanrahan, J.R.; Kapoor, V.; Gorrell, M.D.; Church, W.B. Design and synthesis of novel inhibitors of human kynurenine aminotransferase-I (2012), Bioorg. Med. Chem. Lett., 22, 1579-1581.
Organisms: Homo sapiens
Cofactors: pyridoxal 5'-phosphate
Inhibitors (-): 3-(2-carboxyethyl)-5-chloro-1H-indole-2-carboxylic acid; 3-(2-carboxyethyl)-5-nitro-1H-indole-2-carboxylic acid; 5-(2-(3-chlorophenyl)hydrazono)-6-ethoxy-6-oxohexanoic acid; 5-(2-(4-bromophenyl)hydrazono)-6-ethoxy-6-oxohexanoic acid; 5-(2-(4-chlorophenyl) hydrazono)-6-ethoxy-6-oxohexanoic acid; 5-bromo-3-(2-carboxyethyl)-1H-indole-2-carboxylic acid; 6-ethoxy-5-(2-(4-iodophenyl)hydrazono)-6-oxohexanoic acid; 6-ethoxy-5-(2-(4-methoxyphenyl)hydrazono)-6-oxohexanoic acid; 6-ethoxy-5-(2-(4-nitrophenyl)hydrazono)-6-oxohexanoic acid; 6-ethoxy-6-oxo-5-(2-p-tolylhydrazono)hexanoic acid; Indole-3-propionic acid
IC50: 0.02 mM for 5-(2-(4-chlorophenyl) hydrazono)-6-ethoxy-6-oxohexanoic acid (pH not specified in the publication, temperature not specified in the publication); 0.02 mM for 5-(2-(3-chlorophenyl)hydrazono)-6-ethoxy-6-oxohexanoic acid (pH not specified in the publication, temperature not specified in the publication); 0.021 mM for 5-(2-(4-bromophenyl)hydrazono)-6-ethoxy-6-oxohexanoic acid (pH not specified in the publication, temperature not specified in the publication); 0.033 mM for 6-ethoxy-6-oxo-5-(2-p-tolylhydrazono)hexanoic acid (pH not specified in the publication, temperature not specified in the publication); 0.034 mM for 6-ethoxy-5-(2-(4-iodophenyl)hydrazono)-6-oxohexanoic acid (pH not specified in the publication, temperature not specified in the publication); 0.043 mM for 6-ethoxy-5-(2-(4-methoxyphenyl)hydrazono)-6-oxohexanoic acid (pH not specified in the publication, temperature not specified in the publication); 0.14 mM for Indole-3-propionic acid (pH not specified in the publication, temperature not specified in the publication); 0.179 mM for 6-ethoxy-5-(2-(4-nitrophenyl)hydrazono)-6-oxohexanoic acid (pH not specified in the publication, temperature not specified in the publication); 0.271 mM for 5-bromo-3-(2-carboxyethyl)-1H-indole-2-carboxylic acid (pH not specified in the publication, temperature not specified in the publication); 0.293 mM for 3-(2-carboxyethyl)-5-chloro-1H-indole-2-carboxylic acid (pH not specified in the publication, temperature not specified in the publication); 0.666 mM for 3-(2-carboxyethyl)-5-nitro-1H-indole-2-carboxylic acid (pH not specified in the publication, temperature not specified in the publication)
Names used: kynurenine aminotransferase-I

Han, Q.; Robinson, H.; Cai, T.; Tagle, D.A.; Li, J. Biochemical and structural characterization of mouse mitochondrial aspartate aminotransferase, a newly identified kynurenine aminotransferase-IV (2011), Biosci. Rep., 31, 323-332.
Organisms: Mus musculus
Protein: Got2 (P05202)
Substrates and products: L-kynurenine + 2-oxo-4-methylthiobutyrate -> kynurenic acid + L-methionine; L-kynurenine + 2-oxobutyrate -> kynurenic acid + 2-aminobutanoate; L-kynurenine + 2-oxocaproic acid -> kynurenic acid + 2-aminohexanoate; L-kynurenine + 2-oxoglutarate -> kynurenic acid + L-glutamate + H2O; L-kynurenine + 2-oxovalerate -> kynurenic acid + 2-aminopentanoate; L-kynurenine + glyoxylate -> kynurenic acid + glycine + H2O; L-kynurenine + hydroxyphenylpyruvate -> kynurenic acid + L-tyrosine; L-kynurenine + indole-3-pyruvate -> kynurenic acid + L-tryptophan; L-kynurenine + mercaptopyruvate -> kynurenic acid + ?; L-kynurenine + oxaloacetate -> kynurenic acid + L-aspartate + H2O; L-kynurenine + phenylpyruvate -> kynurenic acid + L-phenylalanine; L-kynurenine + pyruvate -> kynurenic acid + L-alanine + H2O
Cofactors: pyridoxal 5'-phosphate
KM: 0.7 mM for phenylpyruvate (pH 7.5, 38°C); 0.9 mM for oxaloacetate (pH 7.5, 38°C); 1.6 mM for hydroxyphenylpyruvate (pH 7.5, 38°C); 2.4 mM for 2-oxoglutarate (pH 7.5, 38°C); 3.2 mM for Mercaptopyruvate (pH 7.5, 38°C); 3.6 mM for Indole-3-pyruvate (pH 7.5, 38°C); 4.2 mM for glyoxylate (pH 7.5, 38°C); 5.7 mM for 2-oxo-4-methylthiobutyrate (pH 7.5, 38°C); 8.3 mM for pyruvate (pH 7.5, 38°C); 10.4 mM for 2-oxocaproic acid (pH 7.5, 38°C); 10.9 mM for 2-oxovalerate (pH 7.5, 38°C); 42.2 mM for 2-oxobutyrate (pH 7.5, 38°C)
kcat: 0.13 s-1 for 2-oxovalerate (pH 7.5, 38°C); 0.19 s-1 for glyoxylate (pH 7.5, 38°C); 0.32 s-1 for oxaloacetate (pH 7.5, 38°C); 0.37 s-1 for pyruvate (pH 7.5, 38°C); 0.41 s-1 for hydroxyphenylpyruvate (pH 7.5, 38°C); 0.41 s-1 for 2-oxo-4-methylthiobutyrate (pH 7.5, 38°C); 0.41 s-1 for 2-oxocaproic acid (pH 7.5, 38°C); 0.44 s-1 for Mercaptopyruvate (pH 7.5, 38°C); 0.49 s-1 for Indole-3-pyruvate (pH 7.5, 38°C); 0.53 s-1 for 2-oxoglutarate (pH 7.5, 38°C); 0.63 s-1 for phenylpyruvate (pH 7.5, 38°C); 0.69 s-1 for 2-oxobutyrate (pH 7.5, 38°C)
kcat/KM: 0.01 mM-1 s-1 for 2-oxovalerate (pH 7.5, 38°C); 0.02 mM-1 s-1 for 2-oxobutyrate (pH 7.5, 38°C); 0.04 mM-1 s-1 for 2-oxocaproic acid (pH 7.5, 38°C); 0.05 mM-1 s-1 for pyruvate (pH 7.5, 38°C); 0.05 mM-1 s-1 for glyoxylate (pH 7.5, 38°C); 0.07 mM-1 s-1 for 2-oxo-4-methylthiobutyrate (pH 7.5, 38°C); 0.13 mM-1 s-1 for Indole-3-pyruvate (pH 7.5, 38°C); 0.14 mM-1 s-1 for Mercaptopyruvate (pH 7.5, 38°C); 0.22 mM-1 s-1 for 2-oxoglutarate (pH 7.5, 38°C); 0.26 mM-1 s-1 for hydroxyphenylpyruvate (pH 7.5, 38°C); 0.35 mM-1 s-1 for oxaloacetate (pH 7.5, 38°C); 0.96 mM-1 s-1 for phenylpyruvate (pH 7.5, 38°C)
Localisation: mitochondrion
Source tissue: brain
Subunits: homodimer (crystal structure analysis)
Crystal structure: hanging-drop vapor diffusion method, PEG 4000,
Cloning: chitin-binding domain fusion proteinfusionexpressed in Escherichia coli
Purification: affinity chromatography, ion exchange chromatography (Q-Sepharose), gel filtration
Names used: aspartate aminotransferase; kynurenine aminotransferase-IV

Han, Q.; Cai, T.; Tagle, D.; Li, J. Thermal stability, pH dependence and inhibition of four murine kynurenine aminotransferases (2010), BMC Biochem., 11, 0019.
Organisms: Mus musculus
Protein: Got2 (P05202), Kyat3 (Q71RI9), Kyat1 (Q8BTY1), Aadat (Q9WVM8)
Substrates and products: L-kynurenine + 2-oxoglutarate -> kynurenic acid + L-glutamate + H2O; L-kynurenine + 2-oxoglutarate -> kynurenic acid + L-glutamate + H2O (highest activity with aspartate and glutamate as substrate, but also active with other amino acids); L-kynurenine + glyoxylate -> kynurenic acid + glycine + H2O (2-oxobutyrate is also a co-substrate); L-kynurenine + glyoxylate -> kynurenic acid + glycine + H2O (alpha-ketobutyrate is also a co-substrate)
Inhibitors (-): aspartate; cysteine; glutamate; glutamine; histidine; Indole-3-propionic acid; leucine; methionine; phenylalanine; tryptophan
Source tissue: brain
pH optimum: 7-8; 8; 9
Temperature optimum: 59 °C; 60 °C; 60-70 °C
Thermal stability: midpoint temperature of protein melting 64.8°C, calculated half life time value at 65°C 3.9 min; midpoint temperature of protein melting 65.9°C, calculated half life time value at 65°C 27.4 min; midpoint temperature of protein melting 66.5°C, calculated half life time value at 65°C 6.5 min; midpoint temperature of protein melting 68.8°C, calculated half life time value at 65°C 69.7 min
Storage: freezing and thawing do not alter the activity
Cloning: tagged protein (consisting of an intein and a chitin binding domain) expressed in Escherichia coli
Purification: chitin affinity chromatography, cleavage of tag domain, ion exchange chromatography (DEAE-Sepharose and Mono-Q), gel filtration
Names used: aminoadipate aminotransferase; cysteine conjugate beta-lyase 1; cysteine conjugate beta-lyase 2; glutamic-oxaloacetic transaminase 2; glutamine transaminase K; kynurenine aminotransferase I; kynurenine aminotransferase II; kynurenine aminotransferase III; kynurenine aminotransferase IV; mitochondrial aspartate aminotransferase

Casazza, V.; Rossi, F.; Rizzi, M. Biochemical and structural investigations on kynurenine aminotransferase II: an example of conformation-driven species-specific inhibition? (2011), Curr. Top. Med. Chem., 11, 148-157.
Organisms: Homo sapiens, Rattus norvegicus
Inhibitors (-): (S)-(4)-(ethylsulfonyl)benzoylalanine (no inhibition of the human enzyme) [Rattus norvegicus]; (S)-(4)-(ethylsulfonyl)benzoylalanine shows no inhibition (inhibitor of the rat enzyme) [Homo sapiens]
Names used: kynurenine aminotransferase II [Homo sapiens, Rattus norvegicus]

Passera, E.; Campanini, B.; Rossi, F.; Casazza, V.; Rizzi, M.; Pellicciari, R.; Mozzarelli, A. Human kynurenine aminotransferase II--reactivity with substrates and inhibitors (2011), FEBS J., 278, 1882-1900.
Organisms: Homo sapiens
Substrates and products: L-kynurenine + 2-oxoglutarate -> kynurenic acid + L-glutamate + H2O
Cofactors: pyridoxal 5'-phosphate
Inhibitors (-): (R)-2-amino-4-(4-(ethylsulfonyl)phenyl)-4-oxobutanoic acid (71% inhibition at 1 mM, 63% inhibition at 0.1 mM, poor substrate that undergo slow transamination, KM-value 4.5 mM, Kcat-value 0.15 1/sec, pH 7.5, 25°C); cysteine sulfinate (poor substrate that undergoes slow transamination, KM-value 12.3 mM, pH 7.5, 25°C)
Ki: 0.013 mM for cysteine sulfinate (17.2 mM dissociation constant for dissociation of the inhibitor from the enzyme substrate complex, pH 7.5, 25°C)
IC50: 0.002 mM for cysteine sulfinate (pH 7.5, 25°C)
KM: 0.96 mM for L-kynurenine (discontinuous assay, pH 7.5, 45°C); 1.2 mM for 2-oxoglutarate (pH not specified in the publication, temperature not specified in the publication); 2.09 mM for L-kynurenine (continuous assay, pH 7.5, 45°C)
kcat: 1.8 s-1 for L-kynurenine (continuous assay, pH 7.5, 45°C); 2.2 s-1 for L-kynurenine (discontinuous assay, pH 7.5, 45°C)
Source tissue: brain
Variants: Y142F (active site mutation)
Names used: kynurenine aminotransferase II

Rossi, F.; Valentina, C.; Garavaglia, S.; Sathyasaikumar, K.V.; Schwarcz, R.; Kojima, S.; Okuwaki, K.; Ono, S.; Kajii, Y.; Rizzi, M. Crystal structure-based selective targeting of the pyridoxal 5-phosphate dependent enzyme kynurenine aminotransferase II for cognitive enhancement (2010), J. Med. Chem., 53, 5684-5689.
Organisms: Homo sapiens
Protein: AADAT (Q8N5Z0)
Substrates and products: L-kynurenine + 2-oxoglutarate -> kynurenic acid + L-glutamate + H2O
Cofactors: pyridoxal 5'-phosphate
Inhibitors (-): (S)-(-)-9-(4-aminopiperazin-1-yl)-8-fluoro-3-methyl-6-oxo-2,3-dihydro-6H-1-oxa-3a-azaphenalene-5-carboxylic acid (BFF-122); L-2-aminoadipate
IC50: 0.00091 mM for (S)-(-)-9-(4-aminopiperazin-1-yl)-8-fluoro-3-methyl-6-oxo-2,3-dihydro-6H-1-oxa-3a-azaphenalene-5-carboxylic acid (0.0015 mM or the two enantiomers, pH 8.0, 37°C)
Source tissue: brain
Crystal structure: PEG 3350
Cloning: maltose-binding protein fusion protein expressed in Escherichia coli BL21(DE3)
Names used: kynurenine aminotransferase II

Okada, K.; Angkawidjaja, C.; Koga, Y.; Takano, K.; Kanaya, S. Characteristic features of kynurenine aminotransferase allosterically regulated by (alpha)-ketoglutarate in cooperation with kynurenine (2012), PLoS ONE, 7, e40307.
Organisms: Pyrococcus horikoshii, Pyrococcus horikoshii OT-3
Substrates and products: L-kynurenine + 2-oxo-4-methylthiobutyrate -> kynurenate + L-methionine [Pyrococcus horikoshii, Pyrococcus horikoshii OT-3]; L-kynurenine + 2-oxobutyrate -> kynurenate + ? [Pyrococcus horikoshii, Pyrococcus horikoshii OT-3]; L-kynurenine + 2-oxoglutarate -> kynurenate + L-glutamate + H2O [Pyrococcus horikoshii, Pyrococcus horikoshii OT-3]; L-kynurenine + oxaloacetate -> kynurenate + L-aspartate + H2O [Pyrococcus horikoshii, Pyrococcus horikoshii OT-3]
Cofactors: pyridoxal 5'-phosphate [Pyrococcus horikoshii]
Activators (+): L-kynurenine (allosterically regulated) [Pyrococcus horikoshii]
Inhibitors (-): 2-oxoglutarate (inhibited by high concentrations, allosterically regulated) [Pyrococcus horikoshii]
Ki: 0.02011 mM for 2-oxoglutarate (pH 7.5, 25°C) [Pyrococcus horikoshii]
KM: 0.00173 mM for 2-oxobutyrate (0.1 mM L-kynurenine, pH 7.5, 25°C) [Pyrococcus horikoshii]; 0.00241 mM for 2-oxo-4-methylthiobutyrate (0.1 mM L-kynurenine, pH 7.5, 25°C) [Pyrococcus horikoshii]
Subunits: homodimer (2 * 48000, SDS-PAGE, crystal structure) [Pyrococcus horikoshii]
Molecular weight: 48000 Da (2 * 48000, SDS-PAGE, crystal structure) [Pyrococcus horikoshii]
Storage: full activity after 12 month at -80°C, 50 mM HEPES/NaOH, pH 7.5, 100 mM NaCl [Pyrococcus horikoshii]
Crystal structure: sitting-drop vapor diffusion method [Pyrococcus horikoshii]
Cloning: His-tagged protein expressed in Escherichia coli BL21-CodonPlus (DE3) [Pyrococcus horikoshii]
Purification: immobilized metal ion affinity chromatography (Ni2+) [Pyrococcus horikoshii]
Names used: kynurenine aminotransferase [Pyrococcus horikoshii]

Okada, K.; Angkawidjaja, C.; Koga, Y.; Kanaya, S. Structural and mechanistic insights into the kynurenine aminotransferase-mediated excretion of kynurenic acid (2014), J. Struct. Biol., 185, 257-266.
Organisms: Pyrococcus horikoshii, Pyrococcus horikoshii OT-3
Protein: PH0207 (O57946) [Pyrococcus horikoshii, Pyrococcus horikoshii OT-3]
Cofactors: pyridoxal 5'-phosphate [Pyrococcus horikoshii]
Subunits: homodimer [Pyrococcus horikoshii]
Crystal structure: the crystal structure of the enzyme in complex with pyridoxamine phosphates, kynurenine and kynurenic acid, 1.85 A resolution [Pyrococcus horikoshii]
Names used: PhKAT [Pyrococcus horikoshii]

Lu, H.; Kopcho, L.; Ghosh, K.; Witmer, M.; Parker, M.; Gupta, S.; Paul, M.; Krishnamurthy, P.; Laksmaiah, B.; Xie, D.; Tredup, J.; Zhang, L.; Abell, L.M. Development of a RapidFire mass spectrometry assay and a fluorescence assay for the discovery of kynurenine aminotransferase II inhibitors to treat central nervous system disorders (2016), Anal. Biochem., 501, 56-65.
Organisms: Homo sapiens
Protein: AADAT (Q8N5Z0)
Substrates and products: L-kynurenine + 2-oxoglutarate -> 4-(2-aminophenyl)2,4-dioxobutanoate + L-glutamate
Inhibitors (-): (3S)-3-amino-1-hydroxy-3,4-dihydroquinolin-2(1H)-one; (3S)-3-amino-6-benzyl-1-hydroxy-7-methoxy-3,4-dihydroquinolin-2(1H)-one
IC50: 0.000004 mM for (3S)-3-amino-6-benzyl-1-hydroxy-7-methoxy-3,4-dihydroquinolin-2(1H)-one (mass spectrometry assay, pH 7.5, temperature not specified in the publication); 0.000005 mM for (3S)-3-amino-6-benzyl-1-hydroxy-7-methoxy-3,4-dihydroquinolin-2(1H)-one (fluorescence assay, pH 7.5, temperature not specified in the publication); 0.000015 mM for (3S)-3-amino-1-hydroxy-3,4-dihydroquinolin-2(1H)-one (flourescence assay, pH 7.5, temperature not specified in the publication); 0.00003 mM for (3S)-3-amino-1-hydroxy-3,4-dihydroquinolin-2(1H)-one (mass spectrometry assay, pH 7.5, temperature not specified in the publication)
KM: 0.68 mM for L-kynurenine (mass spectrometry assay, pH 7.5, temperature not specified in the publication)
kcat: 4.6 s-1 for L-kynurenine (mass spectrometry assay, pH 7.5, temperature not specified in the publication)
kcat/KM: 6.8 mM-1 s-1 for L-kynurenine (mass spectrometry assay, pH 7.5, temperature not specified in the publication)
Cloning: expression in Sf9 cell
Application: analysis (development of a coupled fluorescence assay for human KATII with short assay time); analysis (development of a sensitive, high-throughput, label-free RapidFire mass spectrometry assay for kynurenine aminotransferase. The method is directly applicable to KATII enzymes from different animal species, allowing to select proper animal model(s) to evaluate human KATII inhibitors)
Names used: KAT2

Nematollahi, A.; Sun, G.; Harrop, S.J.; Hanrahan, J.R.; Church, W.B. Structure of the PLP-form of the human kynurenine aminotransferase II in a novel spacegroup at 1.83 A resolution (2016), Int. J. Mol. Sci., 17, 446.
Organisms: Homo sapiens
Protein: AADAT (Q8N5Z0)
Cofactors: pyridoxal 5'-phosphate
Localisation: mitochondrion
Crystal structure: full-length pyridoxal phosphate-form, to 1.83 A resolution. The electron density of the active site reveals an aldimine linkage between pyridoxal phosphate and Lys263
Names used: AadAT; kynurenine/alpha-aminoadipate aminotransferase

Pinto, J.T.; Krasnikov, B.F.; Alcutt, S.; Jones, M.E.; Dorai, T.; Villar, M.T.; Artigues, A.; Li, J.; Cooper, A.J. Kynurenine aminotransferase III and glutamine transaminase L are identical enzymes that have cysteine S-conjugate beta-lyase activity and can transaminate L-selenomethionine (2014), J. Biol. Chem., 289, 30950-30961.
Organisms: Homo sapiens
Protein: KYAT3 (Q6YP21)
Substrates and products: human KAT III/CCBL2 possesses cysteine S-conjugate beta-lyase activity, EC 4.4.1.13. KAtT III and glutamine transaminase L are identical enzymes
Subunits: x * 51000, SDS-PAGE and calculated
Molecular weight: 51000 Da
Names used: CCBL2; KAT III; KYAT3

Linderholm, K.R.; Alm, M.T.; Larsson, M.K.; Olsson, S.K.; Goiny, M.; Hajos, M.; Erhardt, S.; Engberg, G. Inhibition of kynurenine aminotransferase II reduces activity of midbrain dopamine neurons (2016), Neuropharmacology, 102, 42-47.
Organisms: Rattus norvegicus
Inhibitors (-): (3S)-3-amino-1-hydroxy-3,4-dihydroquinolin-2(1H)-one (i.e. PF-04859989, selective inhibitor)
Function: physiological function (acute administration of the KAT II inhibitor (3S)-3-amino-1-hydroxy-3,4-dihydroquinolin-2(1H)-one is associated with a short-onset, time-dependent decrease in firing rate and burst activity of dopamine neurons, both parameters reaching a 50% reduction within 45 min. (3S)-3-Amino-1-hydroxy-3,4-dihydroquinolin-2(1H)-one reduces the number of spontaneously active dopamine cells. Pretreatment with D-cycloserine or [3-[[(3,4-dichlorophenyl)methyl]amino]propyl](diethoxy-methyl) phosphinic acid (CGP-52432) prevents the inhibitory action of (3S)-3-amino-1-hydroxy-3,4-dihydroquinolin-2(1H)-one. Pretreatment with methyllycaconitine does not change the response, whereas picrotoxin partially prevents the inhibitory effects of (3S)-3-amino-1-hydroxy-3,4-dihydroquinolin-2(1H)-one)
Source tissue: neuron (dopamine neuron)

Sun, G.; Nematollahi, A.; Nadvi, N.A.; Kwan, A.H.; Jeffries, C.M.; Church, W.B. Expression, purification and crystallization of human kynurenine aminotransferase 2 exploiting a highly optimized codon set (2016), Protein Expr. Purif., 121, 41-45.
Organisms: Homo sapiens
Protein: AADAT (Q8N5Z0)
Variants: use of an optimized codon sequence to overexpress histidine-tagged human KAT2 in an Escherichia coli expression system. The recombinant enzyme is catalytically active
Crystal structure: to 1.83 A resolution, space group P43212, with unit cell parameters a = b = 102.46 A, c = 86.24 A, alpha = beta= gamma = 90°
Cloning: expression in Escherichia coli

Yang, C.; Zhang, L.; Han, Q.; Liao, C.; Lan, J.; Ding, H.; Zhou, H.; Diao, X.; Li, J. Kynurenine aminotransferase 3/glutamine transaminase L/cysteine conjugate beta-lyase 2 is a major glutamine transaminase in the mouse kidney (2016), Biochem. Biophys. Rep., 8, 234-241 .
Organisms: Mus musculus
Substrates and products: L-kynurenine + 2-oxobutyrate -> ? (high activity); L-kynurenine + 2-oxocaproate -> ? (high activity, 2-oxocaproate is the best cosubstrate); L-kynurenine + 2-oxoglutarate -> 4-(2-aminophenyl)-2,4-dioxobutanoate + L-glutamate (very low activity with 2-oxogltarate); L-kynurenine + 2-oxoleucine -> ? (moderate activity); L-kynurenine + 2-oxovalerate -> ? (high activity); L-kynurenine + 2-oxovaline -> ? (low activity); L-kynurenine + glyoxylate -> ? (high activity); L-kynurenine + hydroxyphenylpyruvate -> ? (moderate activity); L-kynurenine + indol-3-pyruvate -> ? (moderate activity); L-kynurenine + mercaptopyruvate -> ? (moderate activity); L-kynurenine + oxaloacetate -> 4-(2-aminophenyl)-2,4-dioxobutanoate + L-aspartate (moderate activity); L-kynurenine + phenylpyruvate -> 4-(2-aminophenyl)-2,4-dioxobutanoate + L-phenylalanine (high activity); L-kynurenine + pyruvate -> 4-(2-aminophenyl)-2,4-dioxobutanoate + L-alanine (moderate activity); cosubstrate specificity, overview. No or poor activity with 2-oxoadipate and 2-oxoisoleucine. Recombinant mouse KAT3/GTL selectively metabolizes selenomethionine to 2-oxo-gamma-methylselenobutyrate, KAT3/GTLis more efficient in transamination of both than is KAT1/GTK
Cofactors: pyridoxal 5'-phosphate
KM: 0.6 mM for phenylpyruvate (recombinant enzyme, pH 7.5, 38°C)
kcat: 3.17 s-1 for phenylpyruvate (recombinant enzyme, pH 7.5, 38°C)
kcat/KM: 5.28 mM-1 s-1 for phenylpyruvate (recombinant enzyme, pH 7.5, 38°C)
Function: evolution (kynurenine aminotransferase 3 (KAT3, EC 2.6.1.7) catalyzes the transamination of kynurenine to kynurenic acid, and is identical to cysteine conjugate beta-lyase 2 (CCBL2, EC 4.4.1.13) and glutamine transaminase L (GTL, EC 2.6.1.64)); the enzyme is a key enzyme for studying the nephrotoxic mechanism of some xenobiotics and the formation of chemopreventive compounds in the mouse kidney; physiological function (kynurenine aminotransferase 3 (KAT3) catalyzes the transamination of kynurenine to kynurenic acid)
Source tissue: kidney; liver; tissue localizations of KAT3/GTL/CCBL2, real-time RT-PCR enzyme expression analysis in tissues of female and male animals, overview. The enzyme is present in both liver and kidney of the mouse, but is much more abundant in the kidney than in the liver
pH optimum: 7.5 (assay at)
Temperature optimum: 38 °C (assay at)
Cloning: recombinant His-tagged enzyme expression in Escherichia coli, enzyme expression analysis by realtime RT-PCR
Purification: recombinant His-tagged enzyme from Escherichia coli by nickel affinity purification, two different steps of anion exchange chromatography, and gel filtration
Application: analysis (the enzyme is a key enzyme for studying the nephrotoxic mechanism of some xenobiotics and the formation of chemopreventive compounds in the mouse kidney)
Names used: KAT3; KAT3/GTL/CCBL2; kynurenine aminotransferase 3; see also EC 2.6.1.64 and EC 4.4.1.13

Kalliokoski, T.; Rummakko, P.; Rantanen, M.; Blaesse, M.; Augustin, M.; Ummenthala, G.R.; Choudhary, S.; Venaelaeinen, J. Discovery of sulfonamides and 9-oxo-2,8-diazaspiro[5,5]undecane-2-carboxamides as human kynurenine aminotransferase 2 (KAT2) inhibitors (2020), Bioorg. Med. Chem. Lett., 30, 127060 .
Organisms: Homo sapiens
Protein: AADAT (Q8N5Z0)
Natural substrates and products: L-kynurenine + 2-oxoglutarate -> 4-(2-aminophenyl)-2,4-dioxobutanoate + L-glutamate + H2O
Cofactors: pyridoxal 5'-phosphate
Inhibitors (-): (2S)-2-(5,6-dichloro-1,3-dioxo-2,3-dihydro-1H-inden-2-yl)-3-phenylpropanoic acid (reversible inhibitor); (2S)-2-amino-4-[4-(ethylsulfonyl)phenyl]-4-oxobutanoic acid (reversible inhibitor); (3S)-3-amino-1-hydroxy-3,4-dihydroquinolin-2(1H)-one (irreversible inhibitor); (5Z)-5-[3-(4-oxo-1,2,5,6-tetrahydro-4H-pyrrolo[3,2,1-ij]quinolin-7-yl)benzylidene]-1,3-thiazolidine-2,4-dione (reversible inhibitor); (6R)-8-cyclopropyl-N-(3,5-dimethylphenyl)-9-oxo-2,8-diazaspiro[5.5]undecane-2-carboxamide; (6R)-8-cyclopropyl-N-(4-methoxyphenyl)-9-oxo-2,8-diazaspiro[5.5]undecane-2-carboxamide; (6R)-N-(3-chloro-4-fluorophenyl)-8-(cyclopropylmethyl)-9-oxo-2,8-diazaspiro[5.5]undecane-2-carboxamide; (6R)-N-(3-ethylphenyl)-8-(3-methylbutyl)-9-oxo-2,8-diazaspiro[5.5]undecane-2-carboxamide; (6S)-8-cyclopropyl-N-(3,5-dimethylphenyl)-9-oxo-2,8-diazaspiro[5.5]undecane-2-carboxamide; (6S)-8-cyclopropyl-N-(4-methoxyphenyl)-9-oxo-2,8-diazaspiro[5.5]undecane-2-carboxamide; (6S)-N-(3-chloro-4-fluorophenyl)-8-(cyclopropylmethyl)-9-oxo-2,8-diazaspiro[5.5]undecane-2-carboxamide; (6S)-N-(3-ethylphenyl)-8-(3-methylbutyl)-9-oxo-2,8-diazaspiro[5.5]undecane-2-carboxamide; 3,5-difluoro-N-[5-(1-phenylcyclopropyl)-1,3,4-thiadiazol-2-yl]benzenesulfonamide; 3,5-difluoro-N-{5-[(2R)-2-(3-fluorophenyl)-3-methylbutyl]-1,3,4-thiadiazol-2-yl}benzenesulfonamide; 3,5-difluoro-N-{5-[(2S)-2-(3-fluorophenyl)-3-methylbutyl]-1,3,4-thiadiazol-2-yl}benzenesulfonamide; 3,5-difluoro-N-{5-[2-(3-fluorophenyl)-3-methylbutyl]-1,3,4-thiadiazol-2-yl}benzenesulfonamide; 4-chloro-N-(pyrrolidin-3-yl)-2-(trifluoromethyl)benzenesulfonamide; BFF-122 (irreversible inhibitor); N-(3-chloro-4-methylphenyl)-8-(3-methylbutyl)-9-oxo-2,8-diazaspiro[5.5]undecane-2-carboxamide; N-(3-ethylphenyl)-8-(3-methylbutyl)-9-oxo-2,8-diazaspiro[5.5]undecane-2-carboxamide; N-benzyl-1-[6-methyl-5-(oxan-4-yl)-7-oxo-6,7-dihydro[1,3]thiazolo[5,4-d]pyrimidin-2-yl]-D-prolinamide (reversible inhibitor); N-[5-(cyclopentylmethyl)-1,3,4-oxadiazol-2-yl]benzenesulfonamide
IC50: 0.00081 mM for N-(3-chloro-4-methylphenyl)-8-(3-methylbutyl)-9-oxo-2,8-diazaspiro[5.5]undecane-2-carboxamide (pH and temperature not specified in the publication); 0.0024 mM for (6R)-N-(3-chloro-4-fluorophenyl)-8-(cyclopropylmethyl)-9-oxo-2,8-diazaspiro[5.5]undecane-2-carboxamide (pH and temperature not specified in the publication); 0.0045 mM for (6R)-8-cyclopropyl-N-(3,5-dimethylphenyl)-9-oxo-2,8-diazaspiro[5.5]undecane-2-carboxamide (pH and temperature not specified in the publication); 0.008 mM for N-(3-ethylphenyl)-8-(3-methylbutyl)-9-oxo-2,8-diazaspiro[5.5]undecane-2-carboxamide (pH and temperature not specified in the publication); 0.0155 mM for (6S)-8-cyclopropyl-N-(4-methoxyphenyl)-9-oxo-2,8-diazaspiro[5.5]undecane-2-carboxamide (pH and temperature not specified in the publication); 0.044 mM for (6R)-N-(3-ethylphenyl)-8-(3-methylbutyl)-9-oxo-2,8-diazaspiro[5.5]undecane-2-carboxamide (pH and temperature not specified in the publication); 0.0749 mM for (6S)-8-cyclopropyl-N-(3,5-dimethylphenyl)-9-oxo-2,8-diazaspiro[5.5]undecane-2-carboxamide (pH and temperature not specified in the publication); 0.0965 mM for (6S)-N-(3-chloro-4-fluorophenyl)-8-(cyclopropylmethyl)-9-oxo-2,8-diazaspiro[5.5]undecane-2-carboxamide (pH and temperature not specified in the publication); 0.097 mM for (6S)-N-(3-ethylphenyl)-8-(3-methylbutyl)-9-oxo-2,8-diazaspiro[5.5]undecane-2-carboxamide (pH and temperature not specified in the publication); 0.1 mM for (6R)-8-cyclopropyl-N-(4-methoxyphenyl)-9-oxo-2,8-diazaspiro[5.5]undecane-2-carboxamide (IC50 above 0.1 mM, pH and temperature not specified in the publication)
Names used: KAT2; kynurenine aminotransferase 2

Wyckelsma, V.L.; Lindkvist, W.; Venckunas, T.; Brazaitis, M.; Kamandulis, S.; Paeaesuke, M.; Ereline, J.; Westerblad, H.; Andersson, D.C. Kynurenine aminotransferase isoforms display fiber-type specific expression in young and old human skeletal muscle (2020), Exp. Gerontol., 134, 110880 .
Organisms: Homo sapiens
Protein: KYAT3 (Q6YP21), AADAT (Q8N5Z0)
Natural substrates and products: L-kynurenine + 2-oxoglutarate -> 4-(2-aminophenyl)-2,4-dioxobutanoate + L-glutamate + H2O
Cofactors: pyridoxal 5'-phosphate
Localisation: mitochondrion
Source tissue: skeletal muscle (the enzyme is generally more expressed in oxidative muscle fibers)
Names used: KAT I (isoform); KAT III (isoform); KAT IV (isoform); kynurenine aminotransferase

Rossi, F.; Miggiano, R.; Ferraris, D.M.; Rizzi, M. The synthesis of kynurenic acid in mammals an updated kynurenine aminotransferase structural KATalogue (2019), Front. Mol. Biosci., 6, 7-7 .
Organisms: Homo sapiens, Mus musculus
Protein: KYAT1 (Q16773), AADAT (Q8N5Z0) [Homo sapiens]; Got2 (P05202), Kyat3 (Q71RI9) [Mus musculus]
Substrates and products: 3-hydroxy-DL-kynurenine + 2-oxoglutarate -> xanthurenic acid + L-glutamate + H2O [Homo sapiens, Mus musculus]; L-kynurenine + 2-oxoglutarate -> kynurenic acid + L-glutamate + H2O [Homo sapiens, Mus musculus]
Cofactors: pyridoxal 5'-phosphate [Homo sapiens, Mus musculus]
Inhibitors (-): (3R)-3-amino-6-benzyl-1-hydroxy-7-methoxy-3,4-dihydroquinolin-2(1H)-one (irreversible inhibitor) [Mus musculus]; (5S)-5-amino-7-hydroxy-2-phenyl-2,4,5,7-tetrahydro-6H-pyrazolo[3,4-b]pyridin-6-one (irreversible inhibitor) [Mus musculus]
kcat/KM: 0.45 mM-1 s-1 for 3-hydroxy-DL-kynurenine (pH and temperature not specified in the publication) [Homo sapiens]; 0.713 mM-1 s-1 for L-kynurenine (pH and temperature not specified in the publication) [Homo sapiens]; 1.53 mM-1 s-1 for L-kynurenine (pH and temperature not specified in the publication) [Mus musculus]; 2.1 mM-1 s-1 for L-kynurenine (pH and temperature not specified in the publication) [Homo sapiens]
Specific activity: 0.3 µmol/min/mg (with L-kynurenine as substrate, pH and temperature not specified in the publication) [Mus musculus]; 0.45 µmol/min/mg (with 3-hydroxy-DL-kynurenine as substrate, pH and temperature not specified in the publication) [Mus musculus]; 0.5 µmol/min/mg (with 3-hydroxy-DL-kynurenine as substrate, pH and temperature not specified in the publication) [Mus musculus]; 0.65 µmol/min/mg (with 3-hydroxy-DL-kynurenine as substrate, pH and temperature not specified in the publication) [Homo sapiens]; 0.85 µmol/min/mg (with L-kynurenine as substrate, pH and temperature not specified in the publication) [Homo sapiens]; 2.5 µmol/min/mg (with L-kynurenine as substrate, pH and temperature not specified in the publication) [Mus musculus]; 3.9 µmol/min/mg (with L-kynurenine as substrate, pH and temperature not specified in the publication) [Homo sapiens]
Source tissue: astrocyte [Homo sapiens, Mus musculus]
Subunits: homodimer [Homo sapiens, Mus musculus]
Names used: KAT I (isoform) [Homo sapiens]; KAT II (isoform) [Homo sapiens]; KAT III (isoform) [Mus musculus]; KAT IV (isoform) [Mus musculus]; kynurenine aminotransferase [Homo sapiens, Mus musculus]

Jayawickrama, G.; Nematollahi, A.; Sun, G.; Church, W. Improvement of kynurenine aminotransferase-II inhibitors guided by mimicking sulfate esters (2018), PLoS ONE, 13, e0196404 .
Organisms: Homo sapiens
Protein: AADAT (Q8N5Z0)
Natural substrates and products: L-kynurenine + 2-oxoglutarate => 4-(2-aminophenyl)-2,4-dioxobutanoate + L-glutamate + H2O
Cofactors: pyridoxal 5'-phosphate
Inhibitors (-): (2R)-2-(5,6-dichloro-1,3-dioxo-1,3-dihydro-2H-isoindol-2-yl)-3-phenylpropanoic acid; 4-(5,6-dichloro-1,3-dioxo-1,3-dihydro-2H-isoindol-2-yl)benzenesulfonamide (reversible inhibitor); 4-(5,6-dichloro-1,3-dioxo-1,3-dihydro-2H-isoindol-2-yl)ethylbenzenesulfonamide (reversible inhibitor); estradiol disulfate (very strong inhibitor)
IC50: 0.0263 mM for estradiol disulfate (at pH 7.4 and 37°C); 0.0738 mM for 4-(5,6-dichloro-1,3-dioxo-1,3-dihydro-2H-isoindol-2-yl)benzenesulfonamide (at pH 7.4 and 37°C); 0.1128 mM for 4-(5,6-dichloro-1,3-dioxo-1,3-dihydro-2H-isoindol-2-yl)ethylbenzenesulfonamide (at pH 7.4 and 37°C); 0.315 mM for (2R)-2-(5,6-dichloro-1,3-dioxo-1,3-dihydro-2H-isoindol-2-yl)-3-phenylpropanoic acid (at pH 7.4 and 37°C)
Cloning: expressed in Escherichia coli Rosetta 2 cells
Names used: KAT-II (isoform); kynurenine aminotransferase

Jayawickrama, G.S.; Nematollahi, A.; Sun, G.; Gorrell, M.D.; Church, W.B. Inhibition of human kynurenine aminotransferase isozymes by estrogen and its derivatives (2017), Sci. Rep., 7, 17559 .
Organisms: Homo sapiens
Protein: KYAT1 (Q16773), AADAT (Q8N5Z0)
Natural substrates and products: L-kynurenine + 2-oxoglutarate => kynurenic acid + L-glutamate + H2O
Cofactors: pyridoxal 5'-phosphate
Inhibitors (-): BFF-122 (irreversible inhibitor; irreversible inhibitor); BFF-816 (reversible inhibitor; reversible inhibitor); estradiol disulfate (strong reversible inhibitor; strong reversible inhibitor); Estrone sulfate (weak inhibitor); not inhibited by estradiol and estradiol 3-sulfate; not inhibited by estrone sulfate, estradiol and estradiol 3-sulfate; NS-1502 (reversible inhibitor; reversible inhibitor); PF-04859989 (irreversible inhibitor; irreversible inhibitor); S-4-(ethylsulfonyl)benzoyl-L-alanine (reversible inhibitor; reversible inhibitor)
IC50: 0.0263 mM for estradiol disulfate (isoform KAT-II, at pH 7.4 and 37°C); 0.2915 mM for estradiol disulfate (isoform KAT-I, at pH 7.4 and 37°C)
Source tissue: brain
Subunits: homodimer
Names used: KAT-I (isoform); KAT-II (isoform); kynurenine aminotransferase